Nicotinamide phosphoribosyltransferase (NAMPT, UniProt P43490)

Organism: Homo sapiens
EC: 2.4.2.12

Reactions catalysed
Nicotinamide ribotide <=> Nicotinamide ribotide
Niacinamide + Phosphoribosyl pyrophosphate <=> Nicotinamide ribotide + Pyrophosphate
Niacinamide + Phosphoribosyl pyrophosphate => Nicotinic acid mononucleotide + Phosphate 

Regulation
Daporinad inhibits (-) Nicotinamide phosphoribosyltransferase
CHS-828 inhibits (-) Nicotinamide phosphoribosyltransferase
BMAL1/CLOCK complex activates (+) Nicotinamide phosphoribosyltransferase

Function
Catalyzes the condensation of nicotinamide with 5-phosphoribosyl-1-pyrophosphate to yield nicotinamide mononucleotide, an intermediate in the biosynthesis of NAD. It is the rate limiting component in the mammalian NAD biosynthesis pathway (By similarity).